short-chain 2-methylacyl-CoA dehydrogenase
Rhea reaction RHEA:43780

Enzyme classification: EC 1.3.8.5, short-chain 2-methylacyl-CoA dehydrogenase
Equation: 2-methylbutanoyl-CoA + oxidized [electron-transfer flavoprotein] + H(+) = (2E)-2-methylbut-2-enoyl-CoA + reduced [electron-transfer flavoprotein]
Left side:
- 2-methylbutanoyl-CoA [2-methylbutanoyl-CoA(4−)]: CHEBI:57336; formula C26H40N7O17P3S, charge -4; SMILES CCC(C)C(=O)SCCNC(=O)CCNC(=O)[C@H](O)C(C)(C)COP(=O)([O-])OP(=O)([O-])OC[C@H]1O[C@@H](n2cnc3c(N)ncnc32)[C@H](O)[C@@H]1OP(=O)([O-])[O-]
- oxidized [electron-transfer flavoprotein]: GENERIC:10685; reactive part FAD (CHEBI:57692)
- H(+) [hydron]: CHEBI:15378; formula H, charge 1; SMILES [H+]
Right side:
- (2E)-2-methylbut-2-enoyl-CoA [2-methylcrotonoyl-CoA(4−)]: CHEBI:57337; formula C26H38N7O17P3S, charge -4; SMILES C/C=C(\C)C(=O)SCCNC(=O)CCNC(=O)[C@H](O)C(C)(C)COP(=O)([O-])OP(=O)([O-])OC[C@H]1O[C@@H](n2cnc3c(N)ncnc32)[C@H](O)[C@@H]1OP(=O)([O-])[O-]
- reduced [electron-transfer flavoprotein]: GENERIC:10686; reactive part FADH2 (CHEBI:58307)
Reaction SMILES (left to right): CCC(C)C(=O)SCCNC(=O)CCNC(=O)[C@H](O)C(C)(C)COP(=O)([O-])OP(=O)([O-])OC[C@H]1O[C@@H](N2C=NC3=C2N=CN=C3N)[C@H](O)[C@@H]1OP(=O)([O-])[O-].CC1=CC2=C(C=C1C)N(C[C@H](O)[C@H](O)[C@H](O)COP(=O)([O-])OP(=O)([O-])OC[C@H]1O[C@@H](N3C=NC4=C3N=CN=C4N)[C@H](O)[C@@H]1O)C1=NC(=O)[N-]C(=O)C1=N2.[H+]>>C/C=C(\C)C(=O)SCCNC(=O)CCNC(=O)[C@H](O)C(C)(C)COP(=O)([O-])OP(=O)([O-])OC[C@H]1O[C@@H](N2C=NC3=C2N=CN=C3N)[C@H](O)[C@@H]1OP(=O)([O-])[O-].CC1=CC2=C(C=C1C)N(C[C@H](O)[C@H](O)[C@H](O)COP(=O)([O-])OP(=O)([O-])OC[C@H]1O[C@@H](N3C=NC4=C3N=CN=C4N)[C@H](O)[C@@H]1O)C1=C(N2)C(=O)NC(=O)N1
Status: approved, chemically balanced.
Gene Ontology function: GO:0003853 short-chain 2-methyl fatty acyl-CoA dehydrogenase activity
Cross-references: KEGG R03169
Specific form of: a short-chain 2,3-saturated fatty acyl-CoA + oxidized [electron-transfer flavoprotein] + H(+) = a short-chain (2E)-enoyl-CoA + reduced [electron-transfer flavoprotein] (RHEA:47196)
General form of 1 reaction(s):
- (2S)-2-methylbutanoyl-CoA + oxidized [electron-transfer flavoprotein] + H(+) = (2E)-2-methylbut-2-enoyl-CoA + reduced [electron-transfer flavoprotein] (RHEA:48256)

Enzymes curated in Swiss-Prot (7 proteins, 7 organisms):
- Homo sapiens (Human): ACADSB, Short/branched chain specific acyl-CoA dehydrogenase, mitochondrial (P45954; physiological direction left-to-right; experimental; PMID:10832746, PMID:21430231)
- Rattus norvegicus (Rat): Acadsb, Short/branched chain specific acyl-CoA dehydrogenase, mitochondrial (P70584; physiological direction left-to-right; experimental; PMID:6874697, PMID:8660691)
- Solanum tuberosum (Potato): 2MBCD, 2-methylacyl-CoA dehydrogenase, mitochondrial (Q9FS88; experimental; PMID:15574432)
- Bos taurus (Bovine): ACADSB, Short/branched chain specific acyl-CoA dehydrogenase, mitochondrial (Q5EAD4; physiological direction left-to-right; by similarity)
- Dictyostelium discoideum (Social amoeba): acadsb, Probable short/branched chain specific acyl-CoA dehydrogenase (Q54RR5; physiological direction left-to-right; by similarity)
- Mus musculus (Mouse): Acadsb, Short/branched chain specific acyl-CoA dehydrogenase, mitochondrial (Q9DBL1; physiological direction left-to-right; by similarity)
- Pongo abelii (Sumatran orangutan) (Pongo pygmaeus abelii): ACADSB, Short/branched chain specific acyl-CoA dehydrogenase, mitochondrial (Q5RF40; physiological direction left-to-right; by similarity)

Literature: PMID:6401712, PMID:10989435, PMID:3988734, PMID:2736251, PMID:11013134
